Leukotriene C4
Organism: Homo sapiens

Receptors in cell-cell communication lists:
- CYSLTR1 (Cysteinyl leukotriene receptor 1): listed by MEBOCOST, MetaLinksDB; metabolite receptor; metabolite activation; metabolite binding; score 988
- CYSLTR2 (Cysteinyl leukotriene receptor 2): listed by MEBOCOST, MetaLinksDB; metabolite receptor; metabolite activation; metabolite binding; score 989
- GPR17 (Uracil nucleotide/cysteinyl leukotriene receptor): listed by MEBOCOST, MetaLinksDB; metabolite receptor; metabolite activation; metabolite binding; score 912
- CXCR1 (C-X-C chemokine receptor type 1): listed by MetaLinksDB; metabolite activation
- CXCR2 (C-X-C chemokine receptor type 2): listed by MetaLinksDB; metabolite activation
- FPR2 (N-formyl peptide receptor 2): listed by MetaLinksDB; metabolite activation